Type: microRNA
Organism: Homo sapiens

Targets:
- [this microRNA] represses the expression of ATG7 by post transcriptional regulation. PMID 22713463
- [this microRNA] represses the expression of FZD6 by post transcriptional regulation. PMID 25772759
- [this microRNA] represses the expression of FZD7 by post transcriptional regulation. PMID 25313882
- [this microRNA] represses the expression of VEGFA by post transcriptional regulation. PMID 25444917

Regulator: hsa-miR-199a-5p
Identifier: URS0000554A4F_9606